EC 3.4.21.63: oryzin

Reaction catalysed:
- Hydrolysis of proteins with broad specificity, and of Bz-Arg-OEt > Ac-Tyr-OEt. Does not hydrolyze peptide amides
Other names: aspergillopeptidase B; Aspergillus alkaline proteinase
Comments:
- Predominant extracellular alkaline endopeptidase of the mold Aspergillus oryzae.
- Identical or closely related enzymes are produced by A.flavus and A.sojae.
- Belongs to peptidase family S8.
- Formerly EC 3.4.4.16, EC 3.4.21.14 and EC 3.4.21.15.
Class: Hydrolases (EC 3.-.-.-) > Acting on peptide bonds (peptidases) (EC 3.4.-.-) > Serine endopeptidases (EC 3.4.21.-)

Swiss-Prot proteins (10 in 8 organisms):
- Aspergillus clavatus (strain ATCC 1007 / CBS 513.65 / DSM 816 / NCTC 3887 / NRRL 1 / QM 1276 / 107): alp1 (A1CIA7)
- Aspergillus fischeri (strain ATCC 1020 / DSM 3700 / CBS 544.65 / FGSC A1164 / JCM 1740 / NRRL 181 / WB 181) (Neosartorya fischeri): alp1 (A1CWF3)
- Aspergillus flavus: alp1 (P35211)
- Aspergillus flavus (strain ATCC 200026 / FGSC A1120 / IAM 13836 / NRRL 3357 / JCM 12722 / SRRC 167): alp1 (B8N106)
- Aspergillus fumigatus (strain ATCC MYA-4609 / CBS 101355 / FGSC A1100 / Af293) (Neosartorya fumigata): alp2 (P87184), alp1 (P28296)
- Aspergillus fumigatus (strain CBS 144.89 / FGSC A1163 / CEA10) (Neosartorya fumigata): alp2 (B0Y473), alp1 (B0Y708)
- Aspergillus nidulans (strain FGSC A4 / ATCC 38163 / CBS 112.46 / NRRL 194 / M139) (Emericella nidulans): alp1 (Q00208)
- Aspergillus oryzae (strain ATCC 42149 / RIB 40) (Yellow koji mold): alp1 (P12547)
